CYC1 (cytochrome c-1)
Signalling relations curated in SPIKE. Organism: Homo sapiens.

Interacts with: CYCS (IP) [PMID 16713569]